Ptch1 (MGI:MGI:105373)
Organism: Mus musculus
Type: Gene Ontology causal activity model

Annotated activities:
- Ptch1 has hedgehog receptor activity [author statement supported by traceable reference: PMID 11784021]
- Ptch1 acts causally upstream of or within protein processing (occurs in embryo) [mutant phenotype: PMID 16061793]
- Ptch1 acts causally upstream of or within mammary gland epithelial cell differentiation (occurs in mammary gland epithelium; results in acquisition of features of epithelial cell) [mutant phenotype: PMID 10529434]
- Ptch1 acts causally upstream of or within epidermis development (results in development of epidermis basal layer) [mutant phenotype: PMID 17631878]
- Ptch1 acts causally upstream of or within animal organ morphogenesis [mutant phenotype: PMID 12917290]
- Ptch1 acts causally upstream of or within cell proliferation involved in metanephros development (occurs in metanephros) [mutant phenotype: PMID 19809516]
- Ptch1 acts causally upstream of or within embryonic organ development [genetic interaction: PMID 24302887]
- Ptch1 acts causally upstream of or within glucose homeostasis [mutant phenotype: PMID 11044404]
- Ptch1 acts causally upstream of or within negative regulation of smoothened signaling pathway (occurs in neural tube) [mutant phenotype: PMID 19684112]
- Ptch1 acts causally upstream of or within negative regulation of epithelial cell proliferation (occurs in epidermis basal layer) [mutant phenotype: PMID 17631878]
- Ptch1 acts causally upstream of or within regulation of mitotic cell cycle [mutant phenotype: PMID 16489008]
- Ptch1 acts causally upstream of or within dorsal/ventral neural tube patterning (occurs in rhombomere 4 neural fold) [mutant phenotype: PMID 9262482]
- Ptch1 acts causally upstream of or within mammary gland development (results in development of mammary gland lobule) [mutant phenotype: PMID 10529434]
- Ptch1 acts causally upstream of or within negative regulation of multicellular organism growth [mutant phenotype: PMID 11784021]
- Ptch1 acts causally upstream of or within epidermal cell fate specification [genetic interaction: PMID 24492243]
- Ptch1 acts causally upstream of or within regulation of protein localization [mutant phenotype: PMID 16489008]
- Ptch1 acts causally upstream of or within dorsal/ventral neural tube patterning (occurs in future hindbrain posterior to rhombomere 5 neural fold) [mutant phenotype: PMID 9262482]
- Ptch1 acts causally upstream of or within heart morphogenesis [mutant phenotype: PMID 9262482]
- Ptch1 acts causally upstream of or within regulation of growth [mutant phenotype: PMID 9262482]
- Ptch1 acts causally upstream of or within pattern specification process (occurs in foot) [mutant phenotype: PMID 9262482]
- Ptch1 acts causally upstream of or within dorsal/ventral pattern formation (occurs in CNS neuron (sensu Vertebrata); occurs in neural tube) [genetic interaction: PMID 15576403]
- Ptch1 acts causally upstream of or within in utero embryonic development [genetic interaction: PMID 21406566]
- Ptch1 acts causally upstream of or within dorsal/ventral neural tube patterning (occurs in rhombomere 1 neural fold) [mutant phenotype: PMID 9262482]
- Ptch1 acts causally upstream of or within dorsal/ventral neural tube patterning (occurs in anterior pro-rhombomere neural fold) [mutant phenotype: PMID 9262482]
- Ptch1 acts causally upstream of or within embryonic limb morphogenesis [mutant phenotype: PMID 11784021]
- Ptch1 acts causally upstream of or within branching involved in ureteric bud morphogenesis [mutant phenotype: PMID 19809516]
- Ptch1 acts causally upstream of or within dorsal/ventral neural tube patterning (occurs in rhombomere 2 neural fold) [mutant phenotype: PMID 9262482]
- Ptch1 acts causally upstream of or within regulation of cell population proliferation (occurs in metanephros) [mutant phenotype: PMID 19809516]
- Ptch1 acts causally upstream of or within response to chlorate [direct assay: PMID 11476578]
- Ptch1 acts causally upstream of or within keratinocyte proliferation (occurs in epidermis basal layer; acts on population of keratinocyte) [mutant phenotype: PMID 17631878]
- Ptch1 acts causally upstream of or within negative regulation of cell population proliferation [mutant phenotype: PMID 16489008]
- Ptch1 acts causally upstream of or within hindlimb morphogenesis [mutant phenotype: PMID 9262482]
- Ptch1 acts causally upstream of or within spinal cord motor neuron differentiation (occurs in neural tube; results in acquisition of features of motor neuron) [genetic interaction: PMID 21552265]
- Ptch1 acts causally upstream of or within dorsal/ventral neural tube patterning (occurs in future spinal cord neural fold) [mutant phenotype: PMID 9262482]
- Ptch1 acts causally upstream of or within negative regulation of smoothened signaling pathway [genetic interaction: PMID 19004860]
- Ptch1 acts causally upstream of or within dorsal/ventral neural tube patterning (occurs in future prosencephalon neural fold) [mutant phenotype: PMID 9262482]
- Ptch1 acts causally upstream of or within cell differentiation involved in kidney development (occurs in primitive collecting duct) [genetic interaction: PMID 19809516]
- Ptch1 acts causally upstream of or within dorsal/ventral neural tube patterning (occurs in posterior pro-rhombomere neural fold) [mutant phenotype: PMID 9262482]
- Ptch1 acts causally upstream of or within mammary gland duct morphogenesis [mutant phenotype: PMID 10529434]
- Ptch1 acts causally upstream of or within negative regulation of smoothened signaling pathway (occurs in metanephros) [mutant phenotype: PMID 19809516]
- Ptch1 acts causally upstream of or within dorsal/ventral neural tube patterning (occurs in rhombomere 5 neural fold) [mutant phenotype: PMID 9262482]
- Ptch1 acts causally upstream of or within dorsal/ventral neural tube patterning (occurs in future midbrain neural fold) [mutant phenotype: PMID 9262482]
- Ptch1 acts causally upstream of or within dorsal/ventral neural tube patterning (occurs in rhombomere 3 neural fold) [mutant phenotype: PMID 9262482]
- Ptch1 acts causally upstream of or within positive regulation of epidermal cell differentiation [genetic interaction: PMID 24492243]
- Ptch1 acts causally upstream of or within negative regulation of smoothened signaling pathway (occurs in lung) [direct assay: PMID 11493558]
- Ptch1 acts causally upstream of or within keratinocyte proliferation (occurs in epidermis basal layer; acts on population of basal cell) [mutant phenotype: PMID 17631878]
- Ptch1 acts causally upstream of or within cell fate determination [genetic interaction: PMID 24492243]
- Ptch1 acts causally upstream of or within neural tube closure [mutant phenotype: PMID 9262482]
- Ptch1 acts causally upstream of or within mammary gland development (results in development of mammary gland duct) [mutant phenotype: PMID 10529434]
- Ptch1 has protein binding; input Gpr37l1; occurs in Bergmann glial cell [physical interaction: PMID 24062445]
- Ptch1 has protein binding; input Shh [physical interaction: PMID 29118110]
- Ptch1 has protein binding; input Scube2 [physical interaction: PMID 25639508]
Other statements:
- Ptch1 (located in cilium (part of embryonic stem cell)) [direct assay: PMID 19654211]
- Ptch1 (located in cilium (part of fibroblast)) [direct assay: PMID 19684112]
- Ptch1 (located in plasma membrane (part of Bergmann glial cell)) [direct assay: PMID 24062445]
- Ptch1 (located in plasma membrane) [author statement supported by traceable reference: PMID 11784021]